methylprednisolone aceponate
Mus musculus, Comparative Toxicogenomics Database, MeSH C078007

Methylprednisolone aceponate results in increased activity of protein:
- Tat (PMID 19422381)

Effects on cell and tissue processes:
- methylprednisolone aceponate results in increased apoptotic process, in Thymocytes, Cell Line (PMID 19422381)
- methylprednisolone aceponate inhibits the reaction [Croton Oil results in increased endopeptidase activity], in Ear (PMID 19422381)
- methylprednisolone aceponate inhibits the reaction [Croton Oil results in increased leukocyte migration involved in inflammatory response], in Ear (PMID 19422381)
